Pathway figure: The main intracellular pathways and the effects of drugs used in dyslipidemia and obesity in (A) differentiation of preadipocytes into mature adipocytes
Paper: Drugs Involved in Dyslipidemia and Obesity Treatment: Focus on Adipose Tissue. Sofia Dias, et al. Int J Endocrinol. 2018;2018:2637418. PMC5822899, Figure 1
Possible Homo sapiens genes, matched automatically to the figure's text: LPL, TG, APOA1, PDE3B, GC, CD36

Caption: Schematic illustration of the main intracellular pathways and the effects of drugs used in dyslipidemia and obesity in (A) differentiation of preadipocytes into mature adipocytes. This process is on dependence of the PKA pathway, which activates transcriptional factors such as C/EBPB, C/EBPd, C/EBPa, and PPARG that ultimately lead to increase of adipogenesis gene expression. Statins and liraglutide inhibit adipogenesis while niacin and fibrates stimulate, by inducing upregulation of adipogenesis genes (∗leptin; adiponectin, FABP4, perilipin, and GLUT4, SCD1) expression and (B) immune and endocrine functions of WAT. Adipocyte exerts autocrine and paracrine actions, through secreting adipokines and also endocrine actions in distant organs. Most of the drugs exhibit an anti-inflammatory role through modulation of adipokine expression. Through modulation of leucocyte chemotaxis, they also affect NK cell activity and macrophage phagocytosis. See text for more details. →: stimulates; ⊣: inhibits; AC: adenylyl cyclase; cAMP: cyclic adenosine monophosphate; PKA: cAMP-dependent protein kinase A; C/EBP: CCATT enhancer-binding proteins; PPARs: peroxisome proliferator-activated receptors; SREBP1: sterol regulatory element-binding protein-1; RXTα: retinoid X receptor-α; SRE: sterol response elements; SRB1: scavenger receptor 1; NK cells: natural killer cells; CD40: cluster of differentiation 40; CD40L: CD40 ligand; 11B-HSD1: 11B-Hydroxysteroid dehydrogenase type 1; TNFα: tumour necrosis factor α; IL: interleukin; CCL2 or MCP1: CC-chemokine ligand 2; PAI-1: plasminogen activator inhibitor type 1; AdipoR: adiponectin receptor; IL1RA: IL1 receptor antagonist; IFN-γ: interferon-γ; TLR: Toll-like receptors; NFκB: nuclear factor kappa B; SRB1: scavenger receptor 1; VCAM1: vascular cell adhesion molecule-1; E-selectin: endothelial-leukocyte adhesion molecule-1; ICAM1: intracellular adhesion molecule-1; OBRb: leptin receptor; ERK: extracellular signal-regulated kinase; MAPK: p38 mitogen-activated protein kinases; iNOS: inducible nitric oxide synthase; ROS: reactive oxygen species; TNFR: TNF receptor; IKKB: NFκB kinase-B; JNK: Jun N-terminal kinase; ER: endoplasmic reticulum; IR: insulin receptor (IR); IRS: insulin receptor substrate; UCP: uncoupling protein; CAP1: adenylyl cyclase-associated protein 1; ET1: endothelin-1.
